Raet1c
Organism: Mus musculus
Protein name: Retinoic acid early-inducible protein 1-gamma

Receptors in cell-cell communication lists:
Klrk1+Hcst: listed by CellChatDB v2; NKG2D signalling; cell-cell contact; PMID 10894171, 24223579